mithramycin SDK (cpd24326) in ModelSEED biochemistry

formula C51H72O23, charge 0, mass 1052.0; SMILES CO[C@H](C(=O)C(C)=O)[C@@H]1Cc2cc3cc(O[C@H]4C[C@@H](O[C@H]5C[C@@H](O)[C@H](O)[C@@H](C)O5)[C@H](O)[C@@H](C)O4)c(C)c(O)c3c(O)c2C(=O)[C@H]1O[C@H]1C[C@@H](O[C@H]2C[C@@H](O[C@H]3C[C@](C)(O)[C@H](O)[C@@H](C)O3)[C@@H](O)[C@@H](C)O2)[C@H](O)[C@@H](C)O1; InChIKey VBBQWKLBPKLXGJ-IIHQHQNCSA-N

MetaCyc CPD-14371

Formed in:
- H2O [inside] + ATP [inside] + mithramycin SDK [inside] => ADP [inside] + Phosphate [inside] + H+ [inside] + mithramycin SDK [outside] (rxn18849, EC 3.6.3.44)